Reaction: NAD+ + (S)-2,4-Butanediol <-> Unknown + NADH + H+ (SABIO-RK)

Ovis aries: L-iditol 2-dehydrogenase (EC 1.1.1.14), SORD (P07846). Source: Substrate specificity of sheep liver sorbitol dehydrogenase (PMID 9461546).
  NAD+ + (S)-2,4-Butanediol => Unknown + H+ + NADH; tissue liver; pH 9.9, 23.5 °C; kcat/Km((S)-2,4-Butanediol) 900 M^-1 s^-1, concentration(NAD+) 0.001 M, concentration((S)-2,4-Butanediol) 0.014 to 0.35 M, Km((S)-2,4-Butanediol) 0.07 M, kcat 0.063 s^-1